Autoinducer 2 import system permease protein lsrD (lsrD, ECDH10B_1646, UniProt B1XEA3); also called AI-2 import system permease protein lsrD

Organism: Escherichia coli K-12 MG1655
Location: Cell inner membrane; Multi-pass membrane protein
General function: Involved in transporter activity
Specific function: Part of the ABC transporter complex lsrABCD involved in autoinducer 2 (AI-2) import. Probably responsible for the translocation of the substrate across the membrane

Metabolites
(2R,4S)-2-Methyl-2,3,3,4-tetrahydroxytetrahydrofuran

Gene Ontology
Component: cell part; membrane
Function: transporter activity
Process: establishment of localization; transport

References
PMID 18245285